Organism: Homo sapiens

Complexes listed under this subunit:
[this subunit] x4 [PDB; PDB:6fy4, PDB:9ezq, PDB:3jsx, PDB:1kbo, PDB:9ezt, PDB:8pqn, PDB:1gg5, PDB:1dxo]

Subunit: NQO1